# Blepharitis
KEGG disease H01644
Category: Nervous system disease

Blepharitis is a chronic inflammatory condition of the eyelids associated with itchiness, redness, flaking, and crusting. It is among the most common ocular conditions affecting both children and adults. The etiology is complex and not fully understood, but the general consensus is that bacteria and inflammation contribute to the pathology. Blepharitis can be classified into anterior blepharitis and posterior blepharitis. Anterior blepharitis describes inflammation of the eyelid skin and eyelash follicles and may be accompanied by squamous debris or collarettes. Anterior blepharitis has classically been associated with Staphylococcus infection and seborrheic dermatitis. Posterior blepharitis describes inflammation of the meibomian glands and their orifices and may be a result of or cause of meibomian gland dysfunction (MGD). MGD is one cause of posterior blepharitis but others include infectious or allergic conjunctivitis, and rosacea. The diagnosis of blepharitis is almost always based on the history and clinical examination. Long-term management of symptoms may include daily eyelid cleansing routines and the use of therapeutic agents that reduce infection and inflammation. Recent clinical trials have shown that antibiotics and topical corticosteroids can produce significant improvement in signs and symptoms of blepharitis.

## Drugs
- Bacitracin zinc, neomycin sulfate and polymixin B sulfate
- Polymyxin B sulfate and bacitracin zinc

## Classification
- Human diseases in ICD-11 classification > 09 Diseases of the visual system > Disorders of the ocular adnexa or orbit > Disorders of eyelid or peri-ocular area > 9A01  Infectious disorders of eyelid
- Human diseases in ICD-11 classification > 09 Diseases of the visual system > Disorders of the ocular adnexa or orbit > Disorders of eyelid or peri-ocular area > 9A02  Inflammatory disorders of eyelid

## Cross-references
- ICD-11: 9A01.3 9A02.1
- MeSH: D001762

## References
- Duncan K and Jeng BH. Medical management of blepharitis. Curr Opin Ophthalmol 26:289-94 (2015) doi:10.1097/ICU.0000000000000164
- Pflugfelder SC et al. Treatment of blepharitis: recent clinical trials. Ocul Surf 12:273-84 (2014) doi:10.1016/j.jtos.2014.05.005
